Curated chemical-gene interactions, Comparative Toxicogenomics Database
Organism: Homo sapiens

The compound results in decreased activity of protein:
- ACHE, BCHE (PMID 9228650)

Effects on cell and tissue processes:
- [the compound co-treated with Tretinoin] results in increased cell death, in Lung, Cell Line, Tumor (PMID 26498558)

Compound: amiridine (MeSH C049860)
